Curated chemical-gene interactions, Comparative Toxicogenomics Database
Organism: Danio rerio

The compound results in decreased expression of mRNA:
- ankk1, chico, cldn15b, dkk2, gjc2, il13ra2, INSR, lipea, lrrtm4l1, metap2a, mis18bp1, nherf1a, nin, pcdh1g32, plcg2, rergla, slc10a2, st8sia4, sv2ca, triap1, trip10a, trpa1b (PMID 26790661)
- atp1a3b, atp1b2b, atp2a1l, cacna1ab, cacna1da, tnnc1a (PMID 28803741)
- runx2a, runx2b, sp7 (PMID 36951524)
- dio1, thrb (PMID 22004968)

The compound results in increased expression of mRNA:
- arrdc3b, cebpb, col5a3b, cyp1a, cyp24a1, cyp26a1, cyp2k18, cyp3a65, dhrs3a, dhrs3b, fabp1b.2, fosab, gstp1.1, hbbe3, igfbp1a, igfbp1b, mknk2b, ppp1r27b, serpinb1l4, slc25a38a (PMID 26790661)
- fabp4a, lpin1a, pparg, socs3a (PMID 36951524)
- cyp26b1, hmgcra, hoxb1a (PMID 32553615)
- tshba (PMID 22004968)

The compound affects the expression of mRNA:
- fabp4b (PMID 36951524)

Effects on cell and tissue processes:
- the compound results in decreased cartilage development, in Embryo, Nonmammalian, Cartilage (PMID 36951524)
- the compound results in decreased cranial skeletal system development, in Embryo, Nonmammalian, Facial Bones (PMID 36951524)
- the compound affects embryo development, in Embryo, Nonmammalian, Bone and Bones (PMID 36951524)

Compound: triadimefon (MeSH C032910)
